# PerR - Desulfovibrionales

Organism: Desulfovibrionales
Source: RegPrecise 3
Regulator type: Transcription factor
Regulation mode: repressor
Genomes: Desulfovibrio desulfuricans G20 (4 genes); Desulfovibrio vulgaris Hildenborough (6 genes); Desulfovibrio vulgaris str. Miyazaki F (3 genes); Desulfovibrio piger ATCC 29098 (6 genes); Desulfohalobium retbaense DSM 5692 (3 genes); Desulfovibrio desulfuricans subsp. desulfuricans str. ATCC 27774 (6 genes); Desulfomicrobium baculatum DSM 4028 (4 genes); Desulfovibrio salexigens DSM 2638 (8 genes)
Most common sites: AATAAGAATTGTTACTATT, TTTAGGAATGGTTATTATT, ATCAGGAATAATTATTGAC, AATAGGAATCGTTACTGAT, ATCAGTAATAGTTATTGTT, CACAGGAATGATTCCTGTT

Regulated gene orthologs, most conserved first:
- perR (Peroxide stress regulator PerR, FUR family): 7 of 8 genomes (Dde_3674, DVU3095, DvMF_2366, DESPIG_00983, Dret_0141, Ddes_1388, Desal_0090)
- rbr2 (Rubrerythrin): 7 of 8 genomes (Dde_1320, DVU2318, DvMF_3175, DESPIG_02517, Ddes_0897, Dbac_2474, Desal_2708)
- rbr (Rubrerythrin): 5 of 8 genomes (Dde_1222, DVU3094, Dret_1205, Dbac_3459, Desal_0089)
- rdl (Rubredoxin-type Fe(Cys)4 protein): 3 of 8 genomes (DVU3093, DESPIG_00984, Desal_0087)
- rbO (Desulfoferrodoxin): 3 of 8 genomes (DESPIG_02487, Ddes_2010, Desal_0088)
- ahpC (Alkyl hydroperoxide reductase subunit C-like protein): 2 of 8 genomes (DVU2247, Dbac_1143)
- roO (rubredoxin-oxygen oxidoreductase): 2 of 8 genomes (Ddes_2012, Desal_0085)
- rub (rubredoxin): 1 of 8 genomes (Desal_0086)

Biological process: Peroxide stress response
Regulator family: FUR
